MNXR116011: p-diphenol oxidase

Reaction: 4 benzenediols + O2 = 4 benzosemiquinones + 2 H2O
Not balanced or not checked.
EC numbers: 1.10.3.2 (laccase)

The same reaction in each source database:
- MetaCyc LACCASE-RXN: 4 a benzenediol + dioxygen => 4 a benzosemiquinone + 2 H2O
- ModelSEED rxn20019 (p-diphenol oxidase; LACCASE-RXN.c; benzenediol:oxygen oxidoreductase; laccase; urishiol oxidase; urushiol oxidase): O2 + 4 Benzenediols = 2 H2O + 4 Benzosemiquinones
- ModelSEED rxn38164 (LACCASE-RXN.e; benzenediol:oxygen oxidoreductase; laccase; p-diphenol oxidase; urishiol oxidase; urushiol oxidase): O2 + 4 Benzenediols = 2 H2O + 4 Benzosemiquinones
